Ptprh (protein tyrosine phosphatase receptor type H)
Mus musculus, PhosphoSitePlus regulatory sites

Protein type: EC 3.1.3.48; Membrane protein, integral; Motility/polarity/chemotaxis; PHOSPHATASE; Receptor protein phosphatase, tyrosine
UniProt: E9Q0N2

Modified sites with a known effect (2):
- Y945 phosphorylation: LVPEEAMyENVASLV | function: molecular association, regulation | process: cytoskeletal reorganization | protein binding: GRB2 (induced); Fyn (induced) | PMID 20398064
- Y953 phosphorylation: ENVASLVyENASAIM | function: molecular association, regulation | process: cytoskeletal reorganization | protein binding: GRB2 (induced); Fyn (induced) | PMID 20398064
